PCGF5: pathway-derived functional interactions
Reactome functional interaction network. Organism: Homo sapiens.

- PCGF5 is acted on by [expression control] HNF4A.
- PCGF5 is functionally linked, without direction, to [same complex] AUTS2, CSNK2A1, CSNK2A2, CSNK2B, RING1, RNF2, RYBP, YAF2.